EC 2.7.1.68, 1-phosphatidylinositol-4-phosphate 5-kinase (SABIO-RK enzyme)
Other names: ATP:1-phosphatidyl-1D-myo-inositol-4-phosphate 5-phosphotransferase; diphosphoinositide kinase; PIP kinase; phosphatidylinositol 4-phosphate kinase; phosphatidylinositol-4-phosphate 5-kinase; type I PIP kinase
Class: Transferases > Transferring phosphorous-containing groups > Phosphotransferases with an alcohol group as acceptor

Reactions measured:
- ATP + 1-Phosphatidyl-1D-myo-inositol 4-phosphate <-> ADP + 1-Phosphatidyl-D-myo-inositol 4,5-bisphosphate
- ATP + 1-Phosphatidyl-1D-myo-inositol 5-phosphate <-> ADP + 1-Phosphatidyl-D-myo-inositol 4,5-bisphosphate
- 2 ATP + 2 1-Phosphatidyl-1D-myo-inositol 3-phosphate <-> 2 ADP + 1-Phosphatidyl-1D-myo-inositol 3,4-bisphosphate + 1-Phosphatidyl-1D-myo-inositol 3,5-bisphosphate
- ATP + 1-Phosphatidyl-1D-myo-inositol 3-phosphate <-> ADP + 1-Phosphatidyl-1D-myo-inositol 3,4-bisphosphate